Tetrahedral framework DNA-based bioswitchable miR-26a-5p delivery system for idiopathic pulmonary fibrosis
A tetrahedral framework DNA-based bioswitchable miR-26a-5p delivery system for idiopathic pulmonary fibrosis. Ziwei Lei, et al. Mater Today Bio. 2026 Jun;38(NA). PMC13253135, F8

BiRDS26 attenuates fibroblast activation and EMT in epithelial cells, thereby exerting a protective effect against IPF through modulation of the Wnt and Hippo signaling pathways
